Pathway figure: Wound healing, cellular regeneration and plasticity: the elegans way
Paper: Wound healing, cellular regeneration and plasticity: the elegans way. Laura Vibert, et al. Int J Dev Biol. 2018;62(6-7-8):491-505. PMC6161810, Fig. 1
Possible Homo sapiens genes, matched automatically to the figure's text: RACK1, DAPK1, CDC42, MCU, CST1

Caption: Left: epidermal wounding initiates a first influx of Ca2+ within the cells through the TRPM channel Gtl-2. A subsequent molecular cascade involving the phospholipase Cβ Egl-8 and its regulatory Gαq protein Egl-30 leads to the release of Ca2+ stored in the endoplasmic reticulum through the IP3 receptor Itr-1, increasing the intracellular concentration in Ca2+. The Cdc-42 GTPase could be activated by the increase in intracellular Ca2+ concentration and promotes wound closure by actin polymerization through the regulation of actin nucleation factors (Wsp-1/WASP and Arx-2/Arp2/3). On the contrary, Ca2+ mediated Rho-1 GTPase activation could inhibit F-actin polymerization, either by directly inactivating Cdc-42, or by promoting actomyosin cable formation by the intermediary of non-muscle myosin regulation. The increase in intracellular Ca2+ level also activates ROS production by the Bli-3 dual oxydase. The increase in ROS and the Cst-1/MST1 protein are responsible for the translocation of the Daf-16/FOXO transcription factor in the nucleus where it will regulate the expression of innate immunity genes. The released Ca2+ also enters the mitochondria via the mitochondrial Ca2+ uniporter Mcu-1 and triggers the mtROS release by opening the mitochondrial permeability transition pore mPTP. The released mtROS inhibits the Rho-1 GTPase, thereby promoting the F-actin mediated wound closure. Right: Following damage to the cuticle, an increase in the HPLA ligand triggers the activation of the G-protein coupled receptor Dcar-1. The Gα protein Gap-12 and Rack-1 and the Egl-8 and Plc-3 C-type phospholipases subsequently activate a signal transduction pathway consisting of the two protein kinases C Tpa-1 and Pkc-3, the Tir-1/SARM protein, and the Pmk-1/p38 MAP kinase cascade. The Snf-12 and Sta-2 transcription factors act downstream of this pathway to activate the AMPs genes. The Dapk-1 calcium-calmodulin kinase is an inhibitor of the molecular response to epidermal wounding, acting upstream of the Tir-1/p38 signaling cascade and on the the F-actin mediated wound closure pathway. Based on ; ; ; ; ; ; ; ; ; .
